# TNFAIP3 (TNF alpha induced protein 3)

Organism: Homo sapiens
Source: UbiBrowser, known E3 ligase substrates

E3 family: HECT

Substrates (4):
- TNFAIP3 (TNF alpha induced protein 3): Full-length A20 protein wild-type (WT), the single point mutants Y614A or L626R or F615A, and the double mutants Y614A, L626R and Y614A, F615A were expressed in 293T cells and assayed with UbcH7 for the ability to auto-ubiquitinate A20. Only A20 with an intact Ub-binding site II on A20 ZnF4 was able to promote effective auto-ubiquitination.; PMID 21095585
- RNF41 (ring finger protein 41): Through this approach, E3 ubiquitin-protein ligase neuregulin receptor degradation protein-1 (Nrdp1) was discovered to be a new ubiquitination substrate of A20; PMID 34023381
- RIPK1 (receptor interacting serine/threonine kinase 1): TNFAIP3 deubiquitinates 'Lys-63' polyubiquitin chains on RIPK1 and catalyzes the formation of 'Lys-48'-polyubiquitin chains
- TLR9 (toll like receptor 9): E-cadherin, expressed on both myeloma cells and pDCs, mediated these effects via a homophilic interaction - activation of E-cadherin signaling upregulated and activated TNFAIP3 to interact with TLR9, resulting in TLR9 ubiquitination and degradation, and inhibition of IFN-alpha production in pDCs; PMID 30277474
